bisphenol A (part 8 of 39)
Homo sapiens, Comparative Toxicogenomics Database, MeSH C006780

- [INS protein co-treated with Dexamethasone co-treated with 1-Methyl-3-isobutylxanthine co-treated with Indomethacin co-treated with bisphenol A] results in decreased expression of BAG2 mRNA (PMID 28628672)
- [INS protein co-treated with Dexamethasone co-treated with 1-Methyl-3-isobutylxanthine co-treated with Indomethacin co-treated with bisphenol A] results in increased expression of BAG4 mRNA (PMID 28628672)
- [bisphenol A co-treated with Fulvestrant] results in decreased methylation of BAHCC1 gene (PMID 31601247)
- [bisphenol A co-treated with Fulvestrant] results in increased methylation of BAIAP2 gene (PMID 31601247)
- [INS protein co-treated with Dexamethasone co-treated with 1-Methyl-3-isobutylxanthine co-treated with Indomethacin co-treated with bisphenol A] results in decreased expression of BAIAP2L2 mRNA (PMID 28628672)
- benzyloxycarbonyltyrosyl-valyl-alanyl-aspartic acid fluoromethyl ketone inhibits the reaction [bisphenol A results in increased expression of BAK1 protein] (PMID 35439536)
- Fulvestrant inhibits the reaction [bisphenol A results in increased expression of BAK1 protein] (PMID 35439536)
- [[ginger extract results in increased abundance of Oils, Volatile] which co-treated with bisphenol A] affects the expression of BAK1 protein (PMID 33376534)
- [bisphenol A co-treated with Fulvestrant] results in increased methylation of BALR6 gene (PMID 31601247)
- [bisphenol A co-treated with Fulvestrant] results in increased methylation of BANP gene (PMID 31601247)
- [bisphenol A co-treated with Fulvestrant] results in increased methylation of BARX2 gene (PMID 31601247)
- [[ginger extract results in increased abundance of Oils, Volatile] which co-treated with bisphenol A] affects the expression of BASP1 protein (PMID 33376534)
- [bisphenol A co-treated with Fulvestrant] results in increased methylation of BATF3 gene (PMID 31601247)
- [bisphenol A co-treated with 4-cumylphenol] results in decreased expression of BAX mRNA (PMID 31916403)
- Calcitriol inhibits the reaction [bisphenol A results in increased expression of BAX mRNA] (PMID 38421590)
- Calcitriol inhibits the reaction [bisphenol A results in increased expression of BAX protein] (PMID 38421590)
- Curcumin inhibits the reaction [bisphenol A results in decreased expression of BAX protein] (PMID 23222814)
- Fulvestrant inhibits the reaction [bisphenol A results in increased expression of BAX protein] (PMID 35439536)
- [INS protein co-treated with Dexamethasone co-treated with 1-Methyl-3-isobutylxanthine co-treated with Indomethacin co-treated with bisphenol A] results in decreased expression of BAX mRNA (PMID 28628672)
- Melatonin inhibits the reaction [bisphenol A results in increased expression of BAX protein] (PMID 36549428)
- [naringenin metabolite co-treated with bisphenol A] results in increased expression of BAX mRNA (PMID 36235125)
- [naringenin co-treated with bisphenol A] results in increased expression of BBC3 mRNA (PMID 36235125)
- [naringenin metabolite co-treated with bisphenol A] results in increased expression of BBC3 mRNA (PMID 36235125)
- [bisphenol A co-treated with Fulvestrant] results in increased methylation of BBIP1 gene (PMID 31601247)
- [INS protein co-treated with Dexamethasone co-treated with 1-Methyl-3-isobutylxanthine co-treated with Indomethacin co-treated with bisphenol A] results in increased expression of BBIP1 mRNA (PMID 28628672)
- [INS protein co-treated with Dexamethasone co-treated with 1-Methyl-3-isobutylxanthine co-treated with Indomethacin co-treated with bisphenol A] results in increased expression of BBOF1 mRNA (PMID 28628672)
- [bisphenol A co-treated with Fulvestrant] results in increased methylation of BBS2 gene (PMID 31601247)
- [INS protein co-treated with Dexamethasone co-treated with 1-Methyl-3-isobutylxanthine co-treated with Indomethacin co-treated with bisphenol A] results in increased expression of BBS7 mRNA (PMID 28628672)
- [bisphenol A co-treated with Fulvestrant] affects the methylation of BBS9 gene (PMID 31601247)
- [bisphenol A co-treated with Fulvestrant] results in increased methylation of BCAN gene (PMID 31601247)
- [INS protein co-treated with Dexamethasone co-treated with 1-Methyl-3-isobutylxanthine co-treated with Indomethacin co-treated with bisphenol A] results in increased expression of BCAS3 mRNA (PMID 28628672)
- [INS protein co-treated with Dexamethasone co-treated with 1-Methyl-3-isobutylxanthine co-treated with Indomethacin co-treated with bisphenol A] results in decreased expression of BCAS4 mRNA (PMID 28628672)
- [bisphenol A co-treated with Fulvestrant] results in decreased methylation of BCAT1 gene (PMID 31601247)
- [INS protein co-treated with Dexamethasone co-treated with 1-Methyl-3-isobutylxanthine co-treated with Indomethacin co-treated with bisphenol A] results in increased expression of BCDIN3D mRNA (PMID 28628672)
- [INS protein co-treated with Dexamethasone co-treated with 1-Methyl-3-isobutylxanthine co-treated with Indomethacin co-treated with bisphenol A] results in increased expression of BCHE mRNA (PMID 28628672)
- [bisphenol A co-treated with Fulvestrant] results in decreased methylation of BCL11A gene (PMID 31601247)
- benzyloxycarbonyltyrosyl-valyl-alanyl-aspartic acid fluoromethyl ketone inhibits the reaction [bisphenol A results in decreased expression of BCL2 protein] (PMID 35439536)
- [bisphenol A co-treated with 4-cumylphenol] results in increased expression of BCL2 mRNA (PMID 31916403)
- [bisphenol A co-treated with Fulvestrant] results in decreased methylation of BCL2 gene (PMID 31601247)
- [bisphenol A results in increased activity of ESR1 protein] which results in increased expression of BCL2 mRNA (PMID 22403704)
- [Doxorubicin co-treated with bisphenol A] results in increased expression of BCL2 protein (PMID 19270784)
- ethyl 2-amino-6-bromo-4-(1-cyano-2-ethoxy-2-oxoethyl)-4H-chromene-3-carboxylate inhibits the reaction [bisphenol A results in increased expression of BCL2 protein] (PMID 19796866)
- Melatonin inhibits the reaction [bisphenol A results in decreased expression of BCL2 protein] (PMID 36549428)
- [naringenin co-treated with bisphenol A] results in increased expression of BCL2 mRNA (PMID 36235125)
- [naringenin metabolite co-treated with bisphenol A] results in increased expression of BCL2 mRNA (PMID 36235125)
- [naringenin co-treated with bisphenol A] results in increased expression of BCL2A1 mRNA (PMID 36235125)
- [naringenin metabolite co-treated with bisphenol A] results in increased expression of BCL2A1 mRNA (PMID 36235125)
- bisphenol A affects the reaction [Doxorubicin affects the expression of BCL2L1 mRNA] (PMID 31470548)
- bisphenol A promotes the reaction [Doxorubicin results in increased expression of BCL2L1 protein] (PMID 19270784)
- [Phenolsulfonphthalein deficiency co-treated with bisphenol A] results in increased expression of BCL2L1 protein (PMID 31629898)
- [INS protein co-treated with Dexamethasone co-treated with 1-Methyl-3-isobutylxanthine co-treated with Indomethacin co-treated with bisphenol A] results in increased expression of BCL2L11 mRNA (PMID 28628672)
- [INS protein co-treated with Dexamethasone co-treated with 1-Methyl-3-isobutylxanthine co-treated with Indomethacin co-treated with bisphenol A] results in increased expression of BCL2L13 mRNA (PMID 28628672)
- [INS protein co-treated with Dexamethasone co-treated with 1-Methyl-3-isobutylxanthine co-treated with Indomethacin co-treated with bisphenol A] results in increased expression of BCL2L2 mRNA (PMID 28628672)
- [INS protein co-treated with Dexamethasone co-treated with 1-Methyl-3-isobutylxanthine co-treated with Indomethacin co-treated with bisphenol A] results in increased expression of BCL7B mRNA (PMID 28628672)
- [bisphenol A co-treated with Fulvestrant] results in increased methylation of BCL9 gene (PMID 31601247)
- [INS protein co-treated with Dexamethasone co-treated with 1-Methyl-3-isobutylxanthine co-treated with Indomethacin co-treated with bisphenol A] results in decreased expression of BCLAF1 mRNA (PMID 28628672)
- [bisphenol A co-treated with Fulvestrant] results in increased methylation of BCOR gene (PMID 31601247)
- [bisphenol A co-treated with Fulvestrant] results in decreased methylation of BDH1 gene (PMID 31601247)
- [INS protein co-treated with Dexamethasone co-treated with 1-Methyl-3-isobutylxanthine co-treated with Indomethacin co-treated with bisphenol A] results in increased expression of BDH2 mRNA (PMID 28628672)
- [bisphenol A co-treated with Fulvestrant] results in decreased methylation of BDKRB1 gene (PMID 31601247)
- [INS protein co-treated with Dexamethasone co-treated with 1-Methyl-3-isobutylxanthine co-treated with Indomethacin co-treated with bisphenol A] results in decreased expression of BDKRB1 mRNA (PMID 28628672)
- [bisphenol A co-treated with Fulvestrant] results in decreased methylation of BDNF gene (PMID 31601247)
- [bisphenol A co-treated with Fulvestrant] results in decreased methylation of BEAN1 gene (PMID 31601247)
- 2-(2-amino-3-methoxyphenyl)-4H-1-benzopyran-4-one inhibits the reaction [bisphenol A results in increased expression of BECN1 mRNA] (PMID 34439521)
- 2-(7-(3,4-dimethoxyphenyl)imidazo(1,2-c)pyrimidin-5-ylamino)nicotinamide inhibits the reaction [bisphenol A results in increased expression of BECN1 protein] (PMID 37257343)
- 3-(4-methylphenylsulfonyl)-2-propenenitrile inhibits the reaction [bisphenol A results in increased expression of BECN1 mRNA] (PMID 34439521)
- Acetylcysteine inhibits the reaction [bisphenol A results in increased expression of BECN1 mRNA] (PMID 34439521)
- astaxanthine inhibits the reaction [bisphenol A results in increased expression of BECN1 mRNA] (PMID 34439521)
- astaxanthine inhibits the reaction [bisphenol A results in increased expression of BECN1 protein] (PMID 34439521)
- bisphenol A promotes the reaction [NFE2L2 protein binds to BECN1 promoter] (PMID 37257343)
- NFE2L2 protein affects the reaction [bisphenol A results in increased expression of BECN1 mRNA] (PMID 37257343)
- NFE2L2 protein affects the reaction [bisphenol A results in increased expression of BECN1 protein] (PMID 37257343)
- [INS protein co-treated with Dexamethasone co-treated with 1-Methyl-3-isobutylxanthine co-treated with Indomethacin co-treated with bisphenol A] results in increased expression of BEST1 mRNA (PMID 28628672)
- [INS protein co-treated with Dexamethasone co-treated with 1-Methyl-3-isobutylxanthine co-treated with Indomethacin co-treated with bisphenol A] results in decreased expression of BEX1 mRNA (PMID 28628672)
- [INS protein co-treated with Dexamethasone co-treated with 1-Methyl-3-isobutylxanthine co-treated with Indomethacin co-treated with bisphenol A] results in decreased expression of BHLHE40 mRNA (PMID 28628672)
- [bisphenol A co-treated with Fulvestrant] results in decreased methylation of BICRA gene (PMID 31601247)
- [bisphenol A co-treated with Fulvestrant] results in increased methylation of BICRAL gene (PMID 31601247)
- [INS protein co-treated with Dexamethasone co-treated with 1-Methyl-3-isobutylxanthine co-treated with Indomethacin co-treated with bisphenol A] results in decreased expression of BIRC5 mRNA (PMID 28628672)
- [naringenin co-treated with bisphenol A] results in increased expression of BIRC5 mRNA (PMID 36235125)
- [naringenin metabolite co-treated with bisphenol A] results in increased expression of BIRC5 mRNA (PMID 36235125)
- [bisphenol A co-treated with Fulvestrant] results in decreased methylation of BKGD gene (PMID 31601247)
- [INS protein co-treated with Dexamethasone co-treated with 1-Methyl-3-isobutylxanthine co-treated with Indomethacin co-treated with bisphenol A] results in increased expression of BKGD mRNA (PMID 28628672)
- Fulvestrant inhibits the reaction [bisphenol A results in increased expression of BLM mRNA] (PMID 17268063)
- bisphenol A inhibits the reaction [ESR1 protein binds to BLOC1S1 protein] (PMID 29389661)
- [bisphenol A co-treated with Fulvestrant] results in decreased methylation of BLTP2 gene (PMID 31601247)
- [bisphenol A co-treated with Fulvestrant] results in increased methylation of BLTP3A gene (PMID 31601247)
- [bisphenol A co-treated with Fulvestrant] results in increased methylation of BLVRA gene (PMID 31601247)
- [INS protein co-treated with Dexamethasone co-treated with 1-Methyl-3-isobutylxanthine co-treated with Indomethacin co-treated with bisphenol A] results in increased expression of BMAL1 mRNA (PMID 28628672)
- [bisphenol A co-treated with Fulvestrant] results in increased methylation of BMAL2 gene (PMID 31601247)
- [bisphenol A co-treated with Fulvestrant] results in increased methylation of BMERB1 gene (PMID 31601247)
- [INS protein co-treated with Dexamethasone co-treated with 1-Methyl-3-isobutylxanthine co-treated with Indomethacin co-treated with bisphenol A] results in decreased expression of BMI1 mRNA (PMID 28628672)
- [INS protein co-treated with Dexamethasone co-treated with 1-Methyl-3-isobutylxanthine co-treated with Indomethacin co-treated with bisphenol A] results in increased expression of BMI1 mRNA (PMID 28628672)
- [INS protein co-treated with Dexamethasone co-treated with 1-Methyl-3-isobutylxanthine co-treated with Indomethacin co-treated with bisphenol A] results in decreased expression of BMP6 mRNA (PMID 28628672)
- [bisphenol A co-treated with Fulvestrant] results in decreased methylation of BMPR1A gene (PMID 31601247)
- [ginger extract results in increased abundance of Oils, Volatile] inhibits the reaction [bisphenol A results in decreased expression of BMPR1A protein] (PMID 33376534)
- [INS protein co-treated with Dexamethasone co-treated with 1-Methyl-3-isobutylxanthine co-treated with Indomethacin co-treated with bisphenol A] results in increased expression of BMPR1A mRNA (PMID 28628672)
- [INS protein co-treated with Dexamethasone co-treated with 1-Methyl-3-isobutylxanthine co-treated with Indomethacin co-treated with bisphenol A] results in decreased expression of BMS1 mRNA (PMID 28628672)
- [bisphenol A co-treated with Fulvestrant] results in increased methylation of BNC2 gene (PMID 31601247)
- [INS protein co-treated with Dexamethasone co-treated with 1-Methyl-3-isobutylxanthine co-treated with Indomethacin co-treated with bisphenol A] results in increased expression of BNC2 mRNA (PMID 28628672)
- [bisphenol A co-treated with Fulvestrant] results in decreased methylation of BOP1 gene (PMID 31601247)
- [INS protein co-treated with Dexamethasone co-treated with 1-Methyl-3-isobutylxanthine co-treated with Indomethacin co-treated with bisphenol A] results in increased expression of BORCS6 mRNA (PMID 28628672)
- [bisphenol A co-treated with Fulvestrant] results in decreased methylation of BPIFB6 gene (PMID 31601247)
- [INS protein co-treated with Dexamethasone co-treated with 1-Methyl-3-isobutylxanthine co-treated with Indomethacin co-treated with bisphenol A] results in increased expression of BPNT2 mRNA (PMID 28628672)
- bisphenol A promotes the reaction [BRAF protein mutant form results in decreased expression of CDH1 protein] (PMID 33469997)
- bisphenol A promotes the reaction [BRAF protein mutant form results in increased expression of CDH3 protein] (PMID 33469997)
- bisphenol A promotes the reaction [BRAF protein mutant form results in increased expression of MMP9 protein] (PMID 33469997)
- bisphenol A promotes the reaction [BRAF protein mutant form results in increased expression of PTGS2 protein] (PMID 33469997)
- bisphenol A promotes the reaction [BRAF protein mutant form results in increased phosphorylation of MAPK1 protein] (PMID 33469997)
- bisphenol A promotes the reaction [BRAF protein mutant form results in increased phosphorylation of MAPK3 protein] (PMID 33469997)
- BRAF protein mutant form affects the susceptibility to bisphenol A (PMID 33469997)
- [bisphenol A co-treated with Fulvestrant] results in increased methylation of BRCA1 gene (PMID 31601247)
- BRCA1 protein affects the reaction [bisphenol A results in increased activity of ESR1 protein] (PMID 20868731)
- BRCA1 protein affects the susceptibility to bisphenol A (PMID 20868731)
- MYC protein promotes the reaction [bisphenol A results in increased expression of BRCA1 protein] (PMID 25933419)
- [naringenin co-treated with bisphenol A] results in increased expression of BRCA1 mRNA (PMID 36235125)
- [naringenin metabolite co-treated with bisphenol A] results in increased expression of BRCA1 mRNA (PMID 36235125)
- [bisphenol A co-treated with Quercetin] results in decreased expression of BRCA2 mRNA (PMID 36982678)
- bisphenol A results in decreased expression of and results in increased methylation of BRCA2 mRNA (PMID 38354435)
- MYC protein promotes the reaction [bisphenol A results in increased expression of BRCA2 protein] (PMID 25933419)
- [naringenin co-treated with bisphenol A] results in increased expression of BRCA2 mRNA (PMID 36235125)
- [naringenin metabolite co-treated with bisphenol A] results in increased expression of BRCA2 mRNA (PMID 36235125)
- [bisphenol A co-treated with Fulvestrant] results in increased methylation of BRD2 gene (PMID 31601247)
- [INS protein co-treated with Dexamethasone co-treated with 1-Methyl-3-isobutylxanthine co-treated with Indomethacin co-treated with bisphenol A] results in increased expression of BRD7 mRNA (PMID 28628672)
- [ginger extract results in increased abundance of Oils, Volatile] inhibits the reaction [bisphenol A results in increased expression of BRD9 protein] (PMID 33376534)
- [INS protein co-treated with Dexamethasone co-treated with 1-Methyl-3-isobutylxanthine co-treated with Indomethacin co-treated with bisphenol A] results in increased expression of BRIX1 mRNA (PMID 28628672)
- [bisphenol A co-treated with Fulvestrant] results in increased methylation of BRME1 gene (PMID 31601247)
- [INS protein co-treated with Dexamethasone co-treated with 1-Methyl-3-isobutylxanthine co-treated with Indomethacin co-treated with bisphenol A] results in increased expression of BROX mRNA (PMID 28628672)
- [bisphenol A co-treated with Fulvestrant] results in increased methylation of BSG gene (PMID 31601247)
- [bisphenol A co-treated with Fulvestrant] results in increased methylation of BST1 gene (PMID 31601247)
- [bisphenol A co-treated with Fulvestrant] results in decreased methylation of BTAF1 gene (PMID 31601247)
- [bisphenol A co-treated with Fulvestrant] results in increased methylation of BTBD18 gene (PMID 31601247)
- [bisphenol A co-treated with Fulvestrant] results in decreased methylation of BTBD9 gene (PMID 31601247)
- [INS protein co-treated with Dexamethasone co-treated with 1-Methyl-3-isobutylxanthine co-treated with Indomethacin co-treated with bisphenol A] results in increased expression of BTD mRNA (PMID 28628672)
- [INS protein co-treated with Dexamethasone co-treated with 1-Methyl-3-isobutylxanthine co-treated with Indomethacin co-treated with bisphenol A] results in increased expression of BTG1 mRNA (PMID 28628672)
- [naringenin co-treated with bisphenol A] results in increased expression of BTG2 mRNA (PMID 36235125)
- [naringenin metabolite co-treated with bisphenol A] results in increased expression of BTG2 mRNA (PMID 36235125)
- [bisphenol A co-treated with Fulvestrant] results in decreased methylation of BTG4 gene (PMID 31601247)
- [bisphenol A co-treated with Fulvestrant] results in decreased methylation of BTLA gene (PMID 31601247)
- [bisphenol A co-treated with Fulvestrant] results in decreased methylation of BTN1A1 gene (PMID 31601247)
- [bisphenol A co-treated with Fulvestrant] results in increased methylation of BTNL2 gene (PMID 31601247)
- [bisphenol A co-treated with Fulvestrant] results in increased methylation of BTNL9 gene (PMID 31601247)
- [bisphenol A co-treated with Fulvestrant] results in increased methylation of BTRC gene (PMID 31601247)
- [INS protein co-treated with Dexamethasone co-treated with 1-Methyl-3-isobutylxanthine co-treated with Indomethacin co-treated with bisphenol A] results in decreased expression of BUB3 mRNA (PMID 28628672)
- [bisphenol A co-treated with Fulvestrant] results in increased methylation of BYSL gene (PMID 31601247)
- [bisphenol A co-treated with Fulvestrant] results in increased methylation of C10ORF71 gene (PMID 31601247)
- [bisphenol A co-treated with Fulvestrant] results in increased methylation of C11ORF24 gene (PMID 31601247)
- [bisphenol A co-treated with Fulvestrant] results in increased methylation of C12ORF42 gene (PMID 31601247)
- [INS protein co-treated with Dexamethasone co-treated with 1-Methyl-3-isobutylxanthine co-treated with Indomethacin co-treated with bisphenol A] results in increased expression of C14ORF93 mRNA (PMID 28628672)
- [bisphenol A co-treated with Fulvestrant] results in decreased methylation of C16ORF87 gene (PMID 31601247)
- [INS protein co-treated with Dexamethasone co-treated with 1-Methyl-3-isobutylxanthine co-treated with Indomethacin co-treated with bisphenol A] results in increased expression of C1GALT1C1 mRNA (PMID 28628672)
- [bisphenol A co-treated with Fulvestrant] results in increased methylation of C1ORF105 gene (PMID 31601247)
- [bisphenol A co-treated with Fulvestrant] results in increased methylation of C1ORF116 gene (PMID 31601247)
- [INS protein co-treated with Dexamethasone co-treated with 1-Methyl-3-isobutylxanthine co-treated with Indomethacin co-treated with bisphenol A] results in increased expression of C1ORF167 mRNA (PMID 28628672)
- [bisphenol A co-treated with Fulvestrant] results in decreased methylation of C1ORF198 gene (PMID 31601247)
- [INS protein co-treated with Dexamethasone co-treated with 1-Methyl-3-isobutylxanthine co-treated with Indomethacin co-treated with bisphenol A] results in increased expression of C1ORF21 mRNA (PMID 28628672)
- [bisphenol A co-treated with Fulvestrant] results in decreased methylation of C1ORF210 gene (PMID 31601247)
- [INS protein co-treated with Dexamethasone co-treated with 1-Methyl-3-isobutylxanthine co-treated with Indomethacin co-treated with bisphenol A] results in increased expression of C1ORF54 mRNA (PMID 28628672)
- [bisphenol A co-treated with Fulvestrant] results in increased methylation of C1ORF87 gene (PMID 31601247)
- [INS protein co-treated with Dexamethasone co-treated with 1-Methyl-3-isobutylxanthine co-treated with Indomethacin co-treated with bisphenol A] results in increased expression of C1QTNF1 mRNA (PMID 28628672)
- [bisphenol A co-treated with Fulvestrant] results in increased methylation of C1QTNF6 gene (PMID 31601247)
- [INS protein co-treated with Dexamethasone co-treated with 1-Methyl-3-isobutylxanthine co-treated with Indomethacin co-treated with bisphenol A] results in increased expression of C1QTNF6 mRNA (PMID 28628672)
- [bisphenol A co-treated with Fulvestrant] results in decreased methylation of C1QTNF7 gene (PMID 31601247)
- [INS protein co-treated with Dexamethasone co-treated with 1-Methyl-3-isobutylxanthine co-treated with Indomethacin co-treated with bisphenol A] results in increased expression of C1R mRNA (PMID 28628672)
- [INS protein co-treated with Dexamethasone co-treated with 1-Methyl-3-isobutylxanthine co-treated with Indomethacin co-treated with bisphenol A] results in increased expression of C1S mRNA (PMID 28628672)
- [bisphenol A co-treated with Fulvestrant] results in increased methylation of C21ORF91-OT1 gene (PMID 31601247)
- [INS protein co-treated with Dexamethasone co-treated with 1-Methyl-3-isobutylxanthine co-treated with Indomethacin co-treated with bisphenol A] results in increased expression of C22ORF39 mRNA (PMID 28628672)
- [bisphenol A co-treated with Fulvestrant] results in decreased methylation of C2CD4B gene (PMID 31601247)
- [INS protein co-treated with Dexamethasone co-treated with 1-Methyl-3-isobutylxanthine co-treated with Indomethacin co-treated with bisphenol A] results in increased expression of C2ORF68 mRNA (PMID 28628672)
- [bisphenol A co-treated with Fulvestrant] affects the methylation of C3ORF70 gene (PMID 31601247)
- [ginger extract results in increased abundance of Oils, Volatile] inhibits the reaction [bisphenol A results in decreased expression of C4A protein] (PMID 33376534)
- [bisphenol A co-treated with Fulvestrant] results in decreased methylation of C5 gene (PMID 31601247)
- [INS protein co-treated with Dexamethasone co-treated with 1-Methyl-3-isobutylxanthine co-treated with Indomethacin co-treated with bisphenol A] results in increased expression of C5 mRNA (PMID 28628672)
- [INS protein co-treated with Dexamethasone co-treated with 1-Methyl-3-isobutylxanthine co-treated with Indomethacin co-treated with bisphenol A] results in decreased expression of C6 mRNA (PMID 28628672)
- [INS protein co-treated with Dexamethasone co-treated with 1-Methyl-3-isobutylxanthine co-treated with Indomethacin co-treated with bisphenol A] results in increased expression of C6ORF136 mRNA (PMID 28628672)
- [INS protein co-treated with Dexamethasone co-treated with 1-Methyl-3-isobutylxanthine co-treated with Indomethacin co-treated with bisphenol A] results in increased expression of C6ORF89 mRNA (PMID 28628672)
- [INS protein co-treated with Dexamethasone co-treated with 1-Methyl-3-isobutylxanthine co-treated with Indomethacin co-treated with bisphenol A] results in increased expression of C8ORF34 mRNA (PMID 28628672)
- [[ginger extract results in increased abundance of Oils, Volatile] which co-treated with bisphenol A] affects the expression of C9 protein (PMID 33376534)
- [INS protein co-treated with Dexamethasone co-treated with 1-Methyl-3-isobutylxanthine co-treated with Indomethacin co-treated with bisphenol A] results in decreased expression of C9ORF85 mRNA (PMID 28628672)
- [bisphenol A co-treated with Fulvestrant] results in increased methylation of CA12 gene (PMID 31601247)
- [INS protein co-treated with Dexamethasone co-treated with 1-Methyl-3-isobutylxanthine co-treated with Indomethacin co-treated with bisphenol A] results in decreased expression of CA12 mRNA (PMID 28628672)
- [INS protein co-treated with Dexamethasone co-treated with 1-Methyl-3-isobutylxanthine co-treated with Indomethacin co-treated with bisphenol A] results in decreased expression of CA2 mRNA (PMID 28628672)
- [bisphenol A co-treated with Fulvestrant] results in decreased methylation of CAAP1 gene (PMID 31601247)
- [INS protein co-treated with Dexamethasone co-treated with 1-Methyl-3-isobutylxanthine co-treated with Indomethacin co-treated with bisphenol A] results in decreased expression of CABLES1 mRNA (PMID 28628672)
- [bisphenol A co-treated with Fulvestrant] results in increased methylation of CACHD1 gene (PMID 31601247)
- [bisphenol A co-treated with Fulvestrant] results in decreased methylation of CACNA1C gene (PMID 31601247)
- [bisphenol A co-treated with Fulvestrant] results in increased methylation of CACNA1D gene (PMID 31601247)
- bisphenol A promotes the reaction [Estradiol results in decreased activity of [CACNA1E protein binds to CACNB3 protein]] (PMID 23197648)
- bisphenol A results in decreased activity of [CACNA1E protein binds to CACNB3 protein] (PMID 23197648)
- Estradiol promotes the reaction [bisphenol A results in decreased activity of [CACNA1E protein binds to CACNB3 protein]] (PMID 23197648)
- [bisphenol A co-treated with Fulvestrant] results in increased methylation of CACNA1G gene (PMID 31601247)
- [bisphenol A co-treated with Fulvestrant] results in decreased methylation of CACNA2D4 gene (PMID 31601247)
- [INS protein co-treated with Dexamethasone co-treated with 1-Methyl-3-isobutylxanthine co-treated with Indomethacin co-treated with bisphenol A] results in increased expression of CACNA2D4 mRNA (PMID 28628672)
- [bisphenol A co-treated with Fulvestrant] results in decreased methylation of CACNB3 gene (PMID 31601247)
- [bisphenol A co-treated with Fulvestrant] results in increased methylation of CACNG2 gene (PMID 31601247)
- [bisphenol A co-treated with Fulvestrant] results in increased methylation of CACNG5 gene (PMID 31601247)
- [bisphenol A co-treated with Fulvestrant] results in increased methylation of CADM1 gene (PMID 31601247)
- [bisphenol A co-treated with Fulvestrant] results in decreased methylation of CADM2 gene (PMID 31601247)
- [INS protein co-treated with Dexamethasone co-treated with 1-Methyl-3-isobutylxanthine co-treated with Indomethacin co-treated with bisphenol A] results in decreased expression of CALB2 mRNA (PMID 28628672)
- [bisphenol A co-treated with Fulvestrant] results in increased methylation of CALCR gene (PMID 31601247)
- [bisphenol A co-treated with Fulvestrant] results in increased methylation of CALHM1 gene (PMID 31601247)
- [bisphenol A co-treated with Fulvestrant] results in decreased methylation of CALHM4 gene (PMID 31601247)
- [INS protein co-treated with Dexamethasone co-treated with 1-Methyl-3-isobutylxanthine co-treated with Indomethacin co-treated with bisphenol A] results in increased expression of CALHM5 mRNA (PMID 28628672)
- [INS protein co-treated with Dexamethasone co-treated with 1-Methyl-3-isobutylxanthine co-treated with Indomethacin co-treated with bisphenol A] results in decreased expression of CALML4 mRNA (PMID 28628672)
- [bisphenol A co-treated with Fulvestrant] results in increased methylation of CALN1 gene (PMID 31601247)
- [bisphenol A co-treated with Fulvestrant] results in decreased methylation of CALR gene (PMID 31601247)
